Pathway figure: Ras pathway regulation of hTBP promoter activity in primary hepatocytes
Paper: Transcriptional Regulation of the TATA-Binding Protein by Ras Cellular Signaling. Sandra A. S. Johnson, et al. Mol Cell Biol. 2000 Jul;20(14):5000-5009. PMC85950, F8
Automatic matches of the figure's words to Homo sapiens gene names (unchecked): MAPK1, MAPK3, MAPK14, MAPK8, MAPK11, MAPK9, MAPK10, MAPK13, MAPK12, MAP2K1, MAP2K2, PI3, RAF1, RALGDS, HRAS, KRAS, NRAS

Caption: Schematic model for Ras pathway regulation of hTBP promoter activity in primary rat hepatocytes. The model is based on the data in Fig. to . Raf-, and RalGDS-MEK-dependent pathways and at least one MEK-independent pathway activate hTBP promoter activity. Three distinct sites within the TBP promoter further define these distinct Ras signaling events.
